Organism: Homo sapiens
Source: DisGeNet, disease

Members (32):
- BCL10, BCL2, BCL6, BHMT, BRAF, CASP10, CBS, CD79A, CD79B, CHEK2, CREBBP, CSF2, CSF3, CYP2E1, EPHX1, FAS, FPGS, HLA-DRB1, IFNA2, IKBKB, MTHFR, NBN, NPM1, PAX5, PRF1, RAD54B, RAD54L, SHMT1, SPEN, TBL1XR1, TFRC, TYMS

Category: Lymphoma, Non-Hodgkin